SynGO synapse annotation of Slc18a2
Organism: Mus musculus
Type: Gene Ontology causal activity model
Rationale: Uses the electrically evoked release of Dopamine in a wild type and VMAT deficient background.. Experimental description: Material and Methods. The mouse VMAT2 gene was cloned from Stratagene 129/SvJ genomic library.

Annotated activities:
1. activity of Slc18a2 [PMID 9427251]
   part of: neurotransmitter loading into synaptic vesicle (occurs in dopaminergic synapse (part of striatum)) [PMID 9427251]

Gene products: Slc18a2